Pathway figure: Network of selected factors influencing myofibroblast survival/resistance to apoptosis
Paper: MYOFIBROBLAST DIFFERENTIATION AND SURVIVAL IN FIBROTIC DISEASE. Kornelia Kis, et al. Expert Rev Mol Med. ;13:e27-e27. PMC5675569, F3
Possible Homo sapiens genes, matched automatically to the figure's text: TGFB1, EGF, THY1, PTEN, XIAP, CASP3, CTNNB1, SPARC

Caption: Network of selected factors influencing myofibroblast survival/resistance to apoptosis. Several integrin-activated signaling pathways are involved in myofibroblast survival. The prominent role of the AKT survival pathway is demonstrated by the convergence of multiple pathways. Recent results showing the role of WNT/βcatenin, TWIST1 and FIZZ1 pathways are also illustrated (The question marks indicate where literature or our own studies suggest an effect, but mechanism is unknown. See text of article). Abbreviations: AKT, v-akt murine thymoma viral oncogene homolog; APAF-1, apoptotic peptidase activating factor 1; Bcl-2, B-cell CLL/lymphoma 2; CASP, caspase; CYC, cytochrome c; ECM, extracellular matrix; EGF, epidermal growth factor; ET1, endothelin 1; FAK, PTK2 protein tyrosine kinase 2; FasL, FAS (TNF receptor superfamily, member 6) ligand; FIZZ1, resistin like alpha; FLIP, CASP8 and FADD-like apoptosis regulator; FOXO3, forkhead box O3; IL-6, interleukin 6; ILK, integrin-linked kinase; MAP, mitogen-activated protein; PDGF, platelet-derived growth factor; PGE2, prostaglandin E2; PI3K, phosphoinositide-3-kinase; PTEN, phosphatase and tensin homolog; SPARC, secreted protein, acidic, cysteine-rich (osteonectin); STAT3, signal transducer and activator of transcription 3; TGFBR, TGFB receptor; TGFB, transforming growth factor, beta; THY1, Thy-1 cell surface antigen; TWIST1, twist homolog 1 (Drosophila); WNT5A, wingless-type MMTV integration site family, member 5A; XIAP, X-linked inhibitor of apoptosis
